MNXR202673: reaction in the MetaNetX namespace

Reaction: (2S)-2-hydroxy-3-phenylpropanenitrile = 2-phenylacetaldehyde + hydrogen cyanide
Mass and charge balanced.
Compounds:
- (2S)-2-hydroxy-3-phenylpropanenitrile (MNXM1379818; chebi:197323), C9H9NO, charge 0, SMILES N#C[C@@H](O)CC1=CC=CC=C1
- 2-phenylacetaldehyde (MNXM473; chebi:16424), C8H8O, charge 0, SMILES O=CCC1=CC=CC=C1
- hydrogen cyanide (MNXM727657; chebi:18407), CHN, charge 0, SMILES [H]C#N

The same reaction in each source database:
- Rhea 77499: 2-phenylacetaldehyde + hydrogen cyanide = (2S)-2-hydroxy-3-phenylpropanenitrile
